Reaction: glutathione:glutathionylaminopropylcadaverine amidase
KEGG reaction R08351

Equation:
Homotrypanothione + H2O <=> Glutathione + Glutathionylaminopropylcadaverine

Compounds:
H2O (C00001, H2O)
Glutathione (C00051, C10H17N3O6S)
Glutathionylaminopropylcadaverine (C16566, C18H36N6O5S)
Homotrypanothione (C16567, C28H51N9O10S2)

Substrate-product pairs:
Glutathione / Homotrypanothione (RC00090)
Glutathionylaminopropylcadaverine / Homotrypanothione (RC00096)

Pathways:
Glutathione metabolism (map00480)

Enzymes:
(EC 3.5.1.-)

Orthologs:
trypanothione synthetase/amidase (TRYS, K01833)
